Nitrogen assimilation regulatory protein Nac (Nitrogen assimilation regulatory protein nac, nac, UniProt Q47005)

Organism: Escherichia coli K-12

Regulation
Nitrogen assimilation regulatory protein Nac activates (+) Promoter
Nitrogen activates (+) Nitrogen assimilation regulatory protein Nac

Function
Transcriptional activator for the hut, put and ure operons and repressor for the gdh and gltB operons in response to nitrogen limitation. Negative regulator of its own expression (By similarity).